sugar phosphatas (yfbT, b2293, UniProt P77625)

Organism: Escherichia coli K-12 MG1655
EC: 3.1.3.22, 3.1.3.50, 3.1.3.23

Reactions
NADP + Water <=> Phosphate + NAD
Sugar phosphate + Water <=> Sugar + Phosphate
NADP + Water <= NAD + Phosphate
Water + a sugar phosphate => a sugar + Phosphate

Metabolites
beta-D-Fructose 2-phosphate; D-Fructose; Glycerol; Inorganic phosphate; N-Acetyl-D-mannosamine 6-phosphate; N-Acetylmannosamine; NAD; NADP; Phosphate; Sucrose; Water